# MUELLER_PPA1-TREATMENT_DN

Organism: Arabidopsis thaliana
Source: PlantGSEA

Downregulated by PPA1 Treatment (Table 2 PubmedID:18334669)

Genes (34):
FLA2 SYP111 ACT11 AT3G02120 EXPB3 AT3G15720 IAA9 IAA5 AGP17 ATAUX2-11 CYCB1;3 CYCD3;1 FLA18 EXLA2 CDKB2;1 GH9B1 TUB8 CSLD3 CYCA1;1 IAA30 AT3G62110 TCH4 CSLD5 CESA5 SHY2
IAA29 IAA13 PIN7 AT4G03620 AT3G06770 HIK CESA6 IAA11 PIN1

Collection: Literature
